Paradoxical activation of the MAPK pathway.Notes: (A) Constitutively upregulated MAPK signaling by monomeric mutant BRAF (BRAFV600) is blocked by BRAF-specific inhibition using a selective BRAF inhibitor such as vemurafenib or dabrafenib
New developments in the treatment of metastatic melanoma – role of dabrafenib–trametinib combination therapy. Jason J Luke, et al. Drug Healthc Patient Saf. 2014;6:77-88. PMC4075957, Figure 2

Paradoxical activation of the MAPK pathway.Notes: (A) Constitutively upregulated MAPK signaling by monomeric mutant BRAF (BRAFV600) is blocked by BRAF-specific inhibition using a selective BRAF inhibitor such as vemurafenib or dabrafenib. (B) In normal and tumor RAF wild-type cells, BRAF specific inhibition leads to paradoxic upregulation of the MAPK pathway. In these cells RAS activity is high, leading to RAF homodimerization or heterodimerization (eg, BRAF: BRAF, BRAF: CRAF, etc). BRAF-specific inhibition results in transactivation of the homodimeric or heterodimeric binding partner and increased downstream MAPK signaling.Abbreviations: ATP, adenosine triphosphate; MAPK, mitogen-activated protein kinase; RTK, receptor tyrosine kinases; Vem, vemurafenib; Dab, dabrafenib; EGFR, epidermal growth factor receptor; PDGFR, platelet-derived growth factor receptor; IGF-1R, insulin-like growth factor 1 receptor; FGFR, fibroblast growth factor receptor.
